Possible Homo sapiens genes, matched automatically to the figure's text: APC, CDH1, KLRG1, STAT3, CD28, PTEN, ZAP70, MTOR

Caption: Immune checkpoint‐mediated inhibition of T cell antitumor activity. Top left: Overview of the interactions between tumor cells or APCs and T cells, highlighting key immune checkpoints that suppress T cell activation in the tumor microenvironment. Bottom left: Zoomed‐in view showing major inhibitory receptors on T cells—CTLA‐4, PD‐1, 2B4, KLRG1—and their ligands on APCs or tumor cells, including CD80, CD86, PD‐L1, PD‐L2, MHC‐II, and others. Right panel: Downstream signaling of CTLA‐4 and PD‐1. CTLA‐4 competes with CD28 for CD80/CD86 binding, recruits SHP2, and inhibits the PI3K/AKT/mTOR pathway, reducing IL‐2 production. PD‐1 binds PD‐L1/PD‐L2 and similarly recruits SHP2, which dephosphorylates ZAP70 and other TCR‐proximal signaling components, thereby suppressing TCR signaling and impairing T cell activation. HIF‐1α, Hypoxia‐Inducible Factor 1‐alpha; ITIM, Immunoreceptor Tyrosine‐based Inhibitory Motif; ITSM, Immunoreceptor Tyrosine‐based Switch Motif; KLRG1, Killer Cell Lectin Like Receptor G1; PTEN, Phosphatase and Tensin Homolog; SHP2, Src Homology 2 Domain‐containing Phosphatase 2; STAT3, Signal Transducer and Activator of Transcription 3; ZAP70, Zeta‐chain‐associated Protein Kinase 70
Paper: Cancer Immunotherapy in Combination with Radiotherapy and/or Chemotherapy: Mechanisms and Clinical Therapy. Xinmin Wang, et al. MedComm (2020). 2025 Sep;6(9). PMC12399610, F1
Pathway figure: Immune checkpoint‐mediated inhibition of T cell antitumor activity
